NTRK3: pathway-derived functional interactions
Reactome functional interaction network. Organism: Homo sapiens.

NTRK3 acts on [activation, same complex, shared input] PIK3CA, PIK3R1.
NTRK3 acts on [activation] BAX, HRAS, KRAS, MCF2L, NRAS, TIAM1.
NTRK3 is acted on by [activation] IL1RAP, IL1RL1, IL33, IRAK1, IRAK4, MYD88, TRAF6.
NTRK3 is functionally linked, without direction, to [same complex, same reaction, shared input] NTF3, SRC.
NTRK3 is functionally linked, without direction, to [same complex, shared input] GRB2, NELFB, PLCG1, PTPRS, SHC1, SOS1.
NTRK3 is functionally linked, without direction, to [same reaction] IRS1.